Organism: Clostridium butyricum 5521
Source: RegPrecise 3
Regulator type: Transcription factor
Regulation mode: repressor
Size: 4 genes in 2 operons
Method: comparative genomics reconstruction; positions are relative to the first gene's start codon

Regulated operons:
- niaX. Site: TACTAATGTATATACACTAGTA at -144 (score 6.8). Genes: niaX (CBY_0041): Substrate-specific component NiaX of predicted niacin ECF transporter.
- nadA-nadB-nadC. Site: AAAAGGTGTATATACACCTGTA at -46 (score 6.3). Genes: nadA (CBY_3922): Quinolinate synthetase (EC 4.1.99.-); nadB (CBY_3921): L-aspartate oxidase (EC 1.4.3.16); nadC (CBY_3920): Quinolinate phosphoribosyltransferase [decarboxylating] (EC 2.4.2.19).

Regulon: NiaR regulon
Biological process: NAD biosynthesis
Effector: Niacin
Regulator family: NiaR
Regulator locus tag: CBY_1477
Regulog: NiaR - Clostridia-1
